A pathway curated in 11 organisms.

Sub-pathway: tetrahydrobiopterin from 7,8-dihydroneopterin triphosphate
Step 1 of 3:
- 6-pyruvoyl tetrahydrobiopterin synthase (EC 4.2.3.12), 8 proteins: 7,8-dihydroneopterin 3'-triphosphate = 6-pyruvoyl-5,6,7,8-tetrahydropterin + triphosphate + H(+)
- Putative 6-pyruvoyl tetrahydrobiopterin synthase (EC 4.2.3.12), 1 protein: 7,8-dihydroneopterin 3'-triphosphate = 6-pyruvoyl-5,6,7,8-tetrahydropterin + triphosphate + H(+)

Sub-pathway: tetrahydrobiopterin from biopterin
Step 1 of 1:
- Pteridine reductase 1 (EC 1.5.1.33), 2 proteins: (6R)-L-erythro-5,6,7,8-tetrahydrobiopterin + 2 NADP(+) = L-erythro-biopterin + 2 NADPH + 2 H(+)

Pathway: tetrahydrobiopterin biosynthesis (cofactor biosynthesis).
